MNXR116946: RXN-11442.c

Reaction: (Z)-1-(L-cysteinylglycin-S-yl)-N-hydroxy-omega-(methylsulfanyl)octan-1-imine + H2O = Ser-Gly + (Z)-omega-(methylsulfanyl)octyl-thiohydroximate
Mass and charge balanced.
Compounds:
- (Z)-1-(L-cysteinylglycin-S-yl)-N-hydroxy-omega-(methylsulfanyl)octan-1-imine (MNXM10455; metacycM:CPD-12403), C14H27N3O4S2, charge 0, SMILES CSCCCCCCC/C(=N/O)SC[C@H]([NH3+])C(=O)NCC(=O)[O-]
- H2O (WATER; mnx:WATER), H2O, charge 0, SMILES [H]O[H]
- Ser-Gly (MNXM1371767; chebi:74814), C5H10N2O4, charge 0, SMILES N[C@@H](CO)C(=O)NCC(=O)O
- (Z)-omega-(methylsulfanyl)octyl-thiohydroximate (MNXM8222; metacycM:CPDQT-414), C9H19NOS2, charge 0, SMILES CSCCCCCCC/C(S)=N/O
EC numbers: 4.4.1.M2

The same reaction in each source database:
- MetaCyc RXN-11442: (Z)-1-(L-cysteinylglycin-S-yl)-N-hydroxy-omega-(methylsulfanyl)octan-1-imine + H2O => (Z)-omega-(methylsulfanyl)octyl-thiohydroximate + L-seryl-glycine
- ModelSEED rxn21832 (RXN-11442.c): H2O + 8-methylthiooctylhydroximoyl-cysteinylglycine = H+ + L-Serylglycine + 8-methylthiooctylhydroximate
